Causal activity model. Organism: Mus musculus.

1. activity of Ark2n [PMID 35882232]
   is causally upstream of or within skeletal muscle fiber development [PMID 35882232]

2. activity of Ark2n [PMID 35882232]
   is causally upstream of or within response to activity [PMID 35882232]

3. activity of Ark2n [PMID 35882232]
   is causally upstream of or within striated muscle contraction [PMID 35882232]

4. activity of Ark2n [PMID 35882232]
   is causally upstream of or within protein phosphorylation [PMID 35882232]
Other statements:
- Ark2n
- molecular_function
- skeletal muscle fiber development
- striated muscle contraction

Gene products: Ark2n

Model: Ark2n mouse PMID:35882232